References for The Pore-forming Globin (Globin) Family (TC 1.A.107)

Morrill, G.A. and A.B. Kostellow. (2016). Molecular Properties of Globin Channels and Pores: Role of Cholesterol in Ligand Binding and Movement. Front Physiol 7: 360.